Complex: Gamma-tubulin complex
Organism: Homo sapiens
Source: CORUM
Cell line: HEK 293 cells, U2OS cells
Purification: coimmunoprecipitation; cosedimentation through density gradient; pull down
Reference: PMID 11694571
The gamma-tubulin complex is present in the cytoplasm and at the centrosome and is thought to be active for nucleation only at the centrosome in vivo. The function of the cytoplasmic gamma-tubulin complex is not known. The antibody used to identify tubulin gamma is TUBG1-specific.
Functions: centrosome; microtubule nucleation; cilium assembly

Subunits (6):
- TUBG1 (tubulin gamma 1): Tubulin gamma-1 chain
- TUBGCP2 (tubulin gamma complex component 2): Gamma-tubulin complex component 2
- TUBGCP3 (tubulin gamma complex component 3): Gamma-tubulin complex component 3
- TUBGCP4 (tubulin gamma complex component 4): Gamma-tubulin complex component 4
- TUBGCP5 (tubulin gamma complex component 5): Gamma-tubulin complex component 5
- TUBGCP6 (tubulin gamma complex component 6): Gamma-tubulin complex component 6
